Polk (MGI:MGI:1349767)
GO-CAM causal activity model. Organism: Mus musculus.

Annotated activities:
- Polk has DNA-directed DNA polymerase activity [author statement supported by traceable reference: PMID 12555660]
- Polk acts causally upstream of or within DNA repair [mutant phenotype: PMID 12555660]
- Polk has protein binding; input Irf8 [physical interaction: PMID 25331958]
Other statements:
- Polk (located in nucleus) [direct assay: PMID 12555660]